spiraeoside
Rattus norvegicus, Comparative Toxicogenomics Database, MeSH C080613

Interactions in context:
- [migalastat results in decreased activity of LCT protein] which results in decreased hydrolysis of spiraeoside (PMID 12663055)
- [Phlorhizin results in decreased activity of SLC5A1 protein] which results in decreased uptake of spiraeoside (PMID 12663055)

Effects on cell and tissue processes:
- [Phlorhizin results in decreased positive regulation of intestinal absorption] which results in increased uptake of spiraeoside, in Jejunum (PMID 12663055)
